# ABI3
Organism: Homo sapiens
Identifier: Q9P2A4
Protein name: ABI gene family member 3

Regulation collected from pathway and interaction resources:
- PAK1 (Serine/threonine-protein kinase PAK 1) acts on ABI3 [Adhesome, HPRD, PhosphoPoint, Wang; PMID 11956071]
- PAK2 (Serine/threonine-protein kinase PAK 2) acts on ABI3 [HPRD, PhosphoPoint; PMID 11956071]
- WWP2 (NEDD4-like E3 ubiquitin-protein ligase WWP2) inhibits ABI3 [SIGNOR; PMID 15998807]
- Signalling regulators without a cited paper, each activates ABI3: ABL1 [Wang]
- Signalling regulators without a cited paper, each acts on ABI3: AKT2 [PhosphoPoint]
- Binding partners, no direction known: ABI3 [HuRI, IntAct; PMID 25416956, 32296183]; ABI3BP [HPRD, SPIKE; PMID 11501947, 16189514]; CEP44 [HPRD, HuRI, IntAct, SPIKE; PMID 16189514, 25416956, 32296183]; CYFIP2 [HPRD, SPIKE; PMID 17101133]; DTNBP1 [HPRD, SPIKE; PMID 16189514]; EIF3H [HPRD, HuRI, IntAct, SPIKE; PMID 16189514, 19060904, 32296183]; ENAH [Adhesome, HPRD, Wang; PMID 17101133]; EVL [HuRI, IntAct; PMID 25416956, 29892012]; HOMER1 [HPRD, HuRI, IntAct, SPIKE; PMID 16189514, 32296183]; HOMER3 [HuRI, IntAct; PMID 19060904, 32296183]; KANK2 [HuRI, IntAct; PMID 25416956, 32296183]; KIAA0408 [HPRD, HuRI, IntAct, SPIKE; PMID 16189514, 32296183]; KRT15 [HPRD, SPIKE; PMID 16189514]; NCK2 [HuRI, IntAct, Wang; PMID 25416956, 32296183]; NHSL2 [HuRI, IntAct; PMID 32296183]; NUP58 [HuRI, IntAct; PMID 21516116, 25416956, 32296183]; RUNX1T1 [HPRD, HuRI, SPIKE; PMID 16189514, 16713569]; SNAP23 [HPRD, SPIKE; PMID 16189514]; SOS1 [Adhesome, HPRD, Wang; PMID 11956071]; TMEM147 [HPRD, SPIKE; PMID 16189514, 17145710]; VASP [HuRI, IntAct; PMID 25416956, 32296183]; WASF1 [HuRI, IntAct; PMID 32296183]; WASF2 [HPRD, SPIKE; PMID 17101133]

Intercellular roles and location: intracellular, intracellular intercellular related